Enzyme: Transferred to 2.7.11.1 and 2.7.11.8 and 2.7.11.9 and 2.7.11.10 and 2.7.11.11 and 2.7.11.12 and 2.7.11.13 and 2.7.11.21 and 2.7.11.22 and 2.7.11.24 and 2.7.11.25 and 2.7.11.30 and 2.7.12.1
EC 2.7.1.37
Class: Transferases > Transferring phosphorus-containing groups > Phosphotransferases with an alcohol group as acceptor

Comment:
Transferred entry: protein kinase. Now divided into EC 2.7.11.1 (non-specific serine/threonine protein kinase), EC 2.7.11.8 (Fas-activated serine/threonine kinase), EC 2.7.11.9 (Goodpasture-antigen-binding protein kinase), EC 2.7.11.10 (IkappaB kinase), EC 2.7.11.11 (cAMP-dependent protein kinase), EC 2.7.11.12 (cGMP-dependent protein kinase), EC 2.7.11.13 (protein kinase C), EC 2.7.11.21 (polo kinase), EC 2.7.11.22 (cyclin-dependent kinase), EC 2.7.11.24 (mitogen-activated protein kinase), EC 2.7.11.25 (mitogen-activated protein kinase kinase kinase), EC 2.7.11.30 (receptor protein serine/threonine kinase) and EC 2.7.12.1 (dual-specificity kinase)

Orthologs:
protein kinase (K00870)

History:
EC 2.7.1.37 created 1961 (EC 2.7.1.70 incorporated 2004), deleted 2005
